Pathway: polypeptide chain elongation
Organism: Burkholderia mallei (strain NCTC 10247)

Class: Protein biosynthesis

Member: Elongation factor P, gene efp (BMA10247_1782), UniProt A3MM35
  Location: Cytoplasm
  Function: Involved in peptide bond synthesis. Stimulates efficient translation and peptide-bond synthesis on native or reconstituted 70S ribosomes in vitro. Probably functions indirectly by altering the affinity of the ribosome for aminoacyl-tRNA, thus increasing their reactivity as acceptors for peptidyl transferase.
  Evidence for the pathway: by sequence model
